UDP-MurNAc hydroxylase
KEGG ortholog K14952
Symbol: namH

[Pathways]
Tuberculosis (map05152)

[Genes in model organisms]
Mycobacterium tuberculosis H37Rv: Rv3818

[Cross-references]
COG: COG2220

[References]
Raymond JB et al. Identification of the namH gene, encoding the hydroxylase responsible for the N-glycolylation of the mycobacterial peptidoglycan. J Biol Chem 280:326-33 (2005) PMID:15522883
Coulombe F et al. Increased NOD2-mediated recognition of N-glycolyl muramyl dipeptide. J Exp Med 206:1709-16 (2009) PMID:19581406
